probable transcriptional regulator (PA0448)

Organism: Pseudomonas aeruginosa PAO1
Location: Cytoplasmic
General function: regulation of transcription, DNA-templated
Specific function: sequence-specific DNA binding transcription factor activity

Gene Ontology
Function: sequence-specific DNA binding transcription factor activity
Process: regulation of transcription, DNA-templated